Organism: Pyrococcus furiosus (strain ATCC 43587 / DSM 3638 / JCM 8422 / Vc1)

Member: Probable GTP 3',8-cyclase, gene moaA (PF0090), UniProt Q8U4J5, EC 4.1.99.22
  GTP + AH2 + S-adenosyl-L-methionine = (8S)-3',8-cyclo-7,8-dihydroguanosine 5'-triphosphate + 5'-deoxyadenosine + L-methionine + A + H(+) [RHEA:49576]
  Cofactors: [4Fe-4S] cluster
  Evidence for the pathway: by sequence model
Member: Probable cyclic pyranopterin monophosphate synthase, gene moaC (PF1854), UniProt Q8TZX1, EC 4.6.1.17
  (8S)-3',8-cyclo-7,8-dihydroguanosine 5'-triphosphate = cyclic pyranopterin phosphate + diphosphate [RHEA:49580]
  Function: Catalyzes the conversion of (8S)-3',8-cyclo-7,8-dihydroguanosine 5'-triphosphate to cyclic pyranopterin monophosphate (cPMP).
  Evidence for the pathway: by sequence model

Pathway: molybdopterin biosynthesis (cofactor biosynthesis) in Pyrococcus furiosus (strain ATCC 43587 / DSM 3638 / JCM 8422 / Vc1).
